MND1: innate immunity interactions
Curated in InnateDB. Organism: Homo sapiens.

- APP interacts with MND1 (physical association). protein array, PMID 21832049